Thiobenzamide S,S-dioxide (cpd15001) in ModelSEED biochemistry

formula C7H6NO2S, charge -1, mass 169.0; SMILES N=C(c1ccccc1)S(=O)[O-]; InChIKey ORSHHVSNTCGXQZ-UHFFFAOYSA-M

KEGG C16285

Formed in:
- NADPH + O2 + Thiobenzamide S-oxide => H2O + NADP + Thiobenzamide S,S-dioxide (rxn07628, EC 1.14.13.-)
- Cyanobenzene => Thiobenzamide S,S-dioxide (rxn07629)